MNXR188682: pyruvate synthase

Reaction: propanoyl-CoA + CO2 + 2 Ferredoxin (reduced) 2[4Fe-4S] = 2-oxobutanoate + CoA + 2 Ferredoxin (oxidized) 2[4Fe-4S]
Not balanced or not checked.
Compounds:
- propanoyl-CoA (MNXM1364266; chebi:57392), C24H36N7O17P3S, charge -4, SMILES CCC(=O)SCCNC(=O)CCNC(=O)[C@H](O)C(C)(C)COP(=O)([O-])OP(=O)([O-])OC[C@H]1O[C@@H](N2C=NC3=C2N=CN=C3N)[C@H](O)[C@@H]1OP(=O)([O-])[O-]
- CO2 (MNXM13; chebi:16526), CO2, charge 0, SMILES O=C=O
- Ferredoxin (reduced) 2[4Fe-4S] (MNXM96998; biggM:fdred)
- 2-oxobutanoate (MNXM159; chebi:16763), C4H5O3, charge -1, SMILES CCC(=O)C(=O)[O-]
- CoA (MNXM727276; chebi:57287), C21H32N7O16P3S, charge -4, SMILES CC(C)(COP(=O)([O-])OP(=O)([O-])OC[C@H]1O[C@@H](N2C=NC3=C2N=CN=C3N)[C@H](O)[C@@H]1OP(=O)([O-])[O-])[C@@H](O)C(=O)NCCC(=O)NCCS
- Ferredoxin (oxidized) 2[4Fe-4S] (MNXM96997; biggM:fdox)

The same reaction in each source database:
- BiGG POR3: CO2 CO2 + H+ + Propanoyl-CoA + 2 Ferredoxin (reduced) 2[4Fe-4S] = 2-Oxobutanoate + Coenzyme A + 2 Ferredoxin (oxidized) 2[4Fe-4S]
- ModelSEED rxn10589 (pyruvate synthase; POR3): CoA + 2-Oxobutyrate + 2 ferredoxin (oxidized) 2[4Fe-4S] = CO2 + H+ + Propionyl-CoA + 2 ferredoxin (reduced) 2[4Fe-4S]
